A KEGG ortholog group

Pathways
IgSF CAM signaling (map04517)
Serotonergic synapse (map04726)
Alzheimer disease (map05010)
Pathways of neurodegeneration - multiple diseases (map05022)

Diseases
Alzheimer disease (H00056)
Cerebral amyloid angiopathy (H01185)

Functional classification
KEGG Orthology (KO) > Brite Hierarchies > Protein families: metabolism > Peptidases and inhibitors
KEGG Orthology (KO) > Brite Hierarchies > Protein families: signaling and cellular processes > Proteoglycans
KEGG Orthology (KO) > Brite Hierarchies > Protein families: signaling and cellular processes > Glycosaminoglycan binding proteins
Peptidases and inhibitors > Peptidase inhibitors > Family I2: Kunitz - BPTI family
Proteoglycans > Cell surface proteoglycans > Others
Glycosaminoglycan binding proteins > Heparan sulfate / Heparin > Others

This ortholog is amyloid beta A4 protein.
KEGG ortholog K04520
Symbol: APP

Genes in model organisms
Homo sapiens (human): APP
Mus musculus (house mouse): App
Drosophila melanogaster (fruit fly): Appl
Caenorhabditis elegans (nematode): apl-1
Rattus norvegicus (rat): App
Danio rerio (zebrafish): appb, appa

Cross-references
GO: 0004867

References
Tang K et al. Identification of a novel alternative splicing isoform of human amyloid precursor protein gene, APP639. Eur J Neurosci 18:102-8 (2003) doi:10.1046/j.1460-9568.2003.02731.x
